Reaction: PMF [side 1] + guanosine [side 2] = PMF [side 2] + guanosine [side 1]
Mass and charge balanced. Transport between compartments.
Compounds:
- PMF (MNXM01; mnx:PMF), H, charge 1, SMILES [H+]
- guanosine (MNXM1103400; chebi:16750), C10H13N5O5, charge 0, SMILES NC1=NC2=C(N=CN2[C@@H]2O[C@H](CO)[C@@H](O)[C@H]2O)C(=O)N1

The same reaction in each source database:
- BiGG: H+ [cytosol] + Guanosine [periplasm] = Guanosine [cytosol] + H+ [periplasm]
- MetaCyc: guanosine [inside] + H+ [outside] <=> guanosine [outside] + H+ [inside]
- Rhea: guanosine(in) + H(+)(out) = guanosine(out) + H(+)(in)
- ModelSEED: H+ [outside] + Guanosine [inside] = H+ [inside] + Guanosine [outside]

Names: Guanosine transport out via proton antiport (periplasm); guanosine:proton antiport; Transport of guanosine; RXN0-22.cp

Source identifiers: BiGG GSNt3pp, MetaCyc RXN0-22, Rhea 29583, ModelSEED rxn28613
MetaNetX MNXR189341
